# exodeoxyribonuclease VIII
KEGG ortholog K10906
Symbol: recE
EC: 3.1.11.-

Functional classification
* KEGG Orthology (KO) > Brite Hierarchies > Protein families: genetic information processing > DNA repair and recombination proteins
* DNA repair and recombination proteins > Prokaryotic type > DSBR (double strand breaks repair) > NHEJ (non-homologous end-joining) > SHDIR (short-homology-dependent illegitimate recombination) > RecET pathway

Genes in model organisms
* Escherichia coli K-12 MG1655: recE

References
* Zhang J et al. Crystal structure of E. coli RecE protein reveals a toroidal tetramer for processing double-stranded DNA breaks. Structure 17:690-702 (2009) PMID:19446525
